1-acyl-sn-glycero-3-phosphoethanolamine (n-C18:0) (cpd26433) in ModelSEED biochemistry

formula C23H48NO7P, charge 0, mass 481.0; SMILES CCCCCCCCCCCCCCCCCC(=O)OC[C@@H](O)COP(=O)([O-])OCC[NH3+]; InChIKey BBYWOYAFBUOUFP-JOCHJYFZSA-N

Synonyms: 1-18:0-2-lysophosphatidylethanolamine; 1-C18:0-phosphatidylethanolamine zwitterion; 1-octadecanoyl-sn-glycero-3-phosphoethanolamine; 1-octadecanoyl-sn-glycero-3-phosphoethanolamine zwitterion; 1-stearoyl-sn-glycero-3-phosphoethanolamine; 1-stearoylglycerophosphoethanolamine; 2-azaniumylethyl (2R)-2-hydroxy-3-(octadecanoyloxy)propyl phosphate; 2-azaniumylethyl (2R)-2-hydroxy-3-(stearoyloxy)propyl phosphate

MetaCyc CPD0-2152; ChEBI 75036

Formed in:
- H2O + 1-octadecanoyl-2-(15-hydroxy-(5Z,8Z,11Z,13E)-eicosatetraenoyl)-sn-glycero-3-phosphoethanolamine => H+ + 1-acyl-sn-glycero-3-phosphoethanolamine (n-C18:0) + 15-hydroxy-(5Z,8Z,11Z,13E)-eicosatetraenoate (rxn55425)
- 1-O-hexadecyl-sn-glycero-3-phosphocholine + 1-octadecanoyl-2-(5Z,8Z,11Z,14Z)-eicosatetraenoyl-sn-glycero-3-phosphoethanolamine <=> 1-acyl-sn-glycero-3-phosphoethanolamine (n-C18:0) + 1-O-hexadecyl-2-(5Z,8Z,11Z,14Z)-eicosatetraenoyl-sn-glycero-3-phosphocholine (rxn55532)
- 1-Palmitoylglycerophosphocholine + 1-octadecanoyl-2-(5Z,8Z,11Z,14Z)-eicosatetraenoyl-sn-glycero-3-phosphoethanolamine <=> 1-acyl-sn-glycero-3-phosphoethanolamine (n-C18:0) + 1-hexadecanoyl-2-(5Z,8Z,11Z,14Z-eicosatetraenoyl)-sn-glycero-3-phosphocholine (rxn55535)
Consumed in:
- Oleoyl-CoA + 1-acyl-sn-glycero-3-phosphoethanolamine (n-C18:0) <=> CoA + 1-18:0-2-18:1-phosphatidylethanolamine (rxn50670)